Recon3D flux-consistent model: C5-branched dibasic acid metabolism
Organism: Homo sapiens
8 reactions and 3 genes.

1. Itaconate- Coenzyme A Ligase (GDP-Forming), Mitochondrial (ITCOAL1m), EC 6.2.1.4
   CoA + GTP + Itaconic Acid ⇌ Orthophosphate + GDP + Itaconyl Coenzyme A  (mitochondrion)
   Genes: SUCLG1 and SUCLG2
   Evidence: PMID 13783048

2. Mesaconate- Coenzyme A Ligase (GDP-Forming) (MECOAS1m), EC 6.2.1.4
   CoA + GTP + Mesaconate ⇌ Orthophosphate + GDP + Mesaconyl Coenzyme A  (mitochondrion)
   Genes: SUCLG1 and SUCLG2
   Evidence: PMID 13783048

3. Mesaconyl Coenzyme A Pyruvate-Lyase (MESCOALm), EC 4.1.3.25
   H2O + Mesaconyl Coenzyme A → Pyruvate + Acetyl Coenzyme A  (mitochondrion)
   Evidence: PMID 13783048
   Note: also EC 4.1.3.22 NCD

4. Methylglutaconase, Mitochondrial (MGACONm)
   (3S)-Citramalyl Coenzyme A ⇌ H2O + Mesaconyl Coenzyme A  (mitochondrion)
   Evidence: PMID 13783048

5. L-Citramalyl Coenzyme A Hydro-Lyase, Mitochondrial (CITMCOAHm), EC 4.2.1.56
   H2O + Itaconyl Coenzyme A ⇌ (3S)-Citramalyl Coenzyme A  (mitochondrion)
   Evidence: PMID 13502348, 13783048

6. L-Citramalyl Coenzyme A Pyruvate-Lyase (CITMCOALm), EC 4.1.3.25
   (3S)-Citramalyl Coenzyme A → Pyruvate + Acetyl Coenzyme A  (mitochondrion)
   Evidence: PMID 13783048
   Note: also EC 4.1.3.22 NCD

7. Itaconate- Coenzyme A Ligase (ADP-Forming), Mitochondrial (ITCOALm), EC 6.2.1.5
   CoA + ATP + Itaconic Acid → ADP + Orthophosphate + Itaconyl Coenzyme A  (mitochondrion)
   Genes: SUCLG1 and SUCLA2
   Evidence: PMID 13783048

8. Mesaconate- Coenzyme A Ligase (ADP-Forming), Mitochondrial (MECOALm), EC 6.2.1.5
   CoA + ATP + Mesaconate → ADP + Orthophosphate + Mesaconyl Coenzyme A  (mitochondrion)
   Genes: SUCLG1 and SUCLA2
   Evidence: PMID 13783048